7-methoxy-N-((6-(3-methylisothiazol-5-yl)-(1,2,4)triazolo(4,3-b)pyridazin-3-yl)methyl)-1,5-naphthyridin-4-amine
Homo sapiens, Comparative Toxicogenomics Database, MeSH C556297

Interactions in context:
- [CYP1A2 protein co-treated with NADP co-treated with Glutathione] results in increased glutathionylation of and results in increased activity of 7-methoxy-N-((6-(3-methylisothiazol-5-yl)-(1,2,4)triazolo(4,3-b)pyridazin-3-yl)methyl)-1,5-naphthyridin-4-amine (PMID 20825217)
- [CYP2D6 protein co-treated with NADP co-treated with Glutathione] results in increased glutathionylation of and results in increased activity of 7-methoxy-N-((6-(3-methylisothiazol-5-yl)-(1,2,4)triazolo(4,3-b)pyridazin-3-yl)methyl)-1,5-naphthyridin-4-amine (PMID 20825217)
- [CYP3A4 protein co-treated with NADP co-treated with Glutathione] results in increased glutathionylation of and results in increased activity of 7-methoxy-N-((6-(3-methylisothiazol-5-yl)-(1,2,4)triazolo(4,3-b)pyridazin-3-yl)methyl)-1,5-naphthyridin-4-amine (PMID 20825217)
